Reaction: CDP (MNXM1102191) + H(+) (MNXM1) + phosphoenolpyruvate (MNXM73) = CTP (MNXM1103718) + pyruvate (MNXM23)
Mass and charge balanced.
Compounds:
- CDP (MNXM1102191; chebi:58069), C9H12N3O11P2, charge -3, SMILES NC1=NC(=O)N([C@@H]2O[C@H](COP(=O)([O-])OP(=O)([O-])[O-])[C@@H](O)[C@H]2O)C=C1
- H(+) (MNXM1; mnx:PROTON), H, charge 1, SMILES [H+]
- phosphoenolpyruvate (MNXM73; chebi:58702), C3H2O6P, charge -3, SMILES C=C(OP(=O)([O-])[O-])C(=O)[O-]
- CTP (MNXM1103718; chebi:37563), C9H12N3O14P3, charge -4, SMILES NC1=NC(=O)N([C@@H]2O[C@H](COP(=O)([O-])OP(=O)([O-])OP(=O)([O-])[O-])[C@@H](O)[C@H]2O)C=C1
- pyruvate (MNXM23; chebi:15361), C3H3O3, charge -1, SMILES CC(=O)C(=O)[O-]

The same reaction in each source database:
- BiGG: CTP C9H12N3O14P3 + Pyruvate = CDP C9H12N3O11P2 + H+ + Phosphoenolpyruvate
- KEGG: CTP + Pyruvate <=> CDP + Phosphoenolpyruvate
- Rhea: CTP + pyruvate = CDP + phosphoenolpyruvate + H(+)
- ModelSEED: Pyruvate + CTP = Phosphoenolpyruvate + H+ + CDP
- VMH: h + Phosphoenolpyruvate + CDP => Pyruvate + CTP

Names: Pyruvate kinase(4); CTP:pyruvate 2-O-phosphotransferase; CTP:pyruvate O2-phosphotransferase; R00572; pyruvate kinase
EC numbers: 2.7.1.40 (pyruvate kinase)
Source identifiers: BiGG PYK4, KEGG R00572, Rhea 56952, ModelSEED rxn00411, VMH r0153
MetaNetX MNXR188730
